Complex: SIRT1-HERC2-LKB1 complex
Organism: Mammalia
Source: CORUM 5.0

Subunits:
- HERC2
- SIRT1
- Stk11